Organism: Escherichia coli K-12 MG1655
General function: phospholipid biosynthetic process

Gene Ontology:
Function: integral component of membrane; phospholipid biosynthetic process; phosphotransferase activity, for other substituted phosphate groups; plasma membrane

Protein: Inner membrane protein YnjF (ynjF, b1758, UniProt P76226)